MNXR119209: reaction in the MetaNetX namespace

Reaction: 4-(2-iminoethyl)phenol + H2O = (4-hydroxyphenyl)acetaldehyde + NH4(+)
Mass and charge balanced.

The same reaction in each source database:
- MetaCyc RXN-15197: 4-(2-iminoethyl)phenol + H2O => (4-hydroxyphenyl)acetaldehyde + ammonium
- ModelSEED rxn48167: H2O + 4-(2-iminoethyl)phenol = NH3 + 4-Hydroxyphenylacetaldehyde
